tetrapyrrole biosynthesis I (from glutamate)

Organisms with evidence: Arabidopsis thaliana col, Escherichia coli K-12 substr. MG1655, Euglena gracilis, Nicotiana tabacum, Pseudomonas denitrificans, Salmonella enterica enterica serovar Typhimurium, Triticum aestivum
Source: MetaCyc

Identifier: PWY-5188
Pathway class: Tetrapyrrole Biosynthesis
Part of: adenosylcobalamin biosynthesis II (aerobic); superpathway of heme b biosynthesis from glutamate
Linked pathways: uroporphyrinogen-III -> heme b biosynthesis II (oxygen-independent) -> siroheme biosynthesis
Expected taxonomic range: Euglenozoa; Cyanobacteriota; Pseudomonadota; Archaea; Magnoliopsida
References: PMID 14633982, 2077690

Summary:
Tetrapyrroles are compounds whose molecules have four rings of the pyrrole type, generally linked together by single-atom bridges between the alpha positions of the five-membered pyrrole rings. Tetrapyrroles function as a metal-binding cofactor in many important enzymes, proteins and pigments, such as heme, chlorophyll, cobalamine (vitamin B12), siroheme, and cofator F430. The biosynthesis of all of these cofactors start in a similar manner, with the production of the intermediate uroporphyrinogen-III. This intermediate is an important branch point: its methylation directs it toward siroheme, cobalamin or cofactor F430 synthesis, while decarboxylation directs it toward the synthesis of heme and chlorophyll [PMID 14633982].

The tetrapyrrole biosynthetic pathway shown here, which starts with glutamate, is found in plants, many bacteria (including Escherichia coli), and the archaea. A second tetrapyrrole biosynthetic pathway, which is found in animals, fungi, certain protozoans, and members of the α-proteobacteria, starts with glycine and succinyl-coA (see tetrapyrrole biosynthesis II (from glycine)). Interestingly, both pathways are present in the chloroplast-containing protozoan Euglena gracilis.

Regardless whether the starting point is glycine or glutamate, both pathways converge at the intermediate 5-aminolevulinate and proceed through the important intermediate uroporphyrinogen-III, which is a major branch point that leads to biosynthesis of different tetrapyrrole compounds, such as the corrinoid cobalamine (vitamin B12) (see MetaCyc pathway adenosylcobalamin biosynthesis II (late cobalt incorporation)), the methanogenic coenzyme F430 (see factor 430 biosynthesis), siroheme (see siroheme biosynthesis, and heme D.

Steps:
1. a tRNAglu + L-glutamate + ATP => an L-glutamyl-[tRNAGlu] + diphosphate + AMP (EC 6.1.1.17; GLURS-RXN)
   enzyme: glutamyl-tRNAGlu synthetase [Bacillus subtilis], encoded by gltX (BSU00920)
   enzyme: glutamate—tRNA ligase [Escherichia coli], encoded by gltX (b2400); cofactors: Mg2+, Zn2+; inhibited by glutamyl-β-ketophosphonate-adenosine (competitive), 5'-O-[N-(L-glutamyl)-sulfamoyl] adenosine (competitive); located in cytosol
   enzyme: glutamyl-tRNAGlu synthetase, gene not recorded (protein Glutamyl-tRNAGlx synthetase)
   enzyme: glutamate-tRNA ligase [Deinococcus radiodurans], encoded by gltX
2. an L-glutamyl-[tRNAGlu] + NADPH + H+ => (S)-4-amino-5-oxopentanoate + NADP+ + a tRNAglu (EC 1.2.1.70; GLUTRNAREDUCT-RXN)
   enzyme: glutamyl-tRNA reductase [Escherichia coli], encoded by hemA (b1210); located in cytosol
   enzyme: glutamyl-tRNA reductase [Arabidopsis thaliana], encoded by HEMA1 (At1g58290), HEMA2 (At1g09940)
3. (S)-4-amino-5-oxopentanoate => 5-aminolevulinate (EC 5.4.3.8; GSAAMINOTRANS-RXN)
   enzyme: glutamate-1-semialdehyde aminotransferase [Arabidopsis thaliana], encoded by GSA1 (At5g63570)
   enzyme: glutamate-1-semialdehyde aminotransferase [Escherichia coli], encoded by hemL (b0154); cofactors: pyridoxal 5'-phosphate; inhibited by carboxymethoxylamine, gabaculine; located in cytosol
   enzyme: glutamate-1-semialdehyde 2,1-aminomutase [Salmonella enterica], encoded by hemL (STM0202)
4. 2 5-aminolevulinate => H+ + 2 H2O + porphobilinogen (EC 4.2.1.24; PORPHOBILSYNTH-RXN)
   enzyme: porphobilinogen synthase [Homo sapiens], encoded by ALAD (P13716)
   enzyme: porphobilinogen synthase [Rhodobacter capsulatus], encoded by hemB (P42504)
   enzyme: porphobilinogen synthase, gene not recorded (protein δ-aminolevulinate dehydratase subunit); activated by ammonium (allosteric), K+ (allosteric), Li+ (allosteric), Rb+ (allosteric); inhibited by Mn2+, heme b, p-chloromercuribenzoate, hydrogen cyanide (competitive), pyridoxamine, pyridoxal 5'-phosphate (noncompetitive), pyridoxal, Mg2+, protoporphyrin IX
   enzyme: porphobilinogen synthase [Escherichia coli], encoded by hemB (b0369); cofactors: Zn2+; inhibited by o-phenanthroline, Mg2+; located in cytosol
   enzyme: porphobilinogen synthase [Cereibacter sphaeroides], encoded by hemB
5. 4 porphobilinogen + H2O => preuroporphyrinogen + 4 ammonium (EC 2.5.1.61; OHMETHYLBILANESYN-RXN)
   enzyme: hydroxymethylbilane synthase [Escherichia coli], encoded by hemC (b3805); cofactors: dipyrromethane cofactor; inhibited by pyridoxal 5'-phosphate, sodium tetrahydridoborate; located in cytosol
   enzyme: porphobilinogen deaminase [Arabidopsis thaliana], encoded by HEMC (At5g08280); cofactors: dipyrromethane cofactor; inhibited by Co2+, Zn2+, Ag+, Hg2+, hydroxylamine, Na+, 2-bromoporphobilinogen (competitive), ammonia, K+, Cd2+; located in chloroplast
   enzyme: porphobilinogen deaminase, gene not recorded; inhibited by I2, p-chloromercuribenzoate, Hg2+, N-ethylmaleimide
   enzyme: porphobilinogen deaminase [Homo sapiens], encoded by HMBS (P08397)
   enzyme: porphobilinogen deaminase [Cereibacter sphaeroides], encoded by hemC
6. preuroporphyrinogen => uroporphyrinogen-III + H2O (EC 4.2.1.75; UROGENIIISYN-RXN)
   enzyme: uroporphyrinogen III cosynthetase, gene not recorded; inhibited by sodium chloride, potassium chloride, Mg2+, sodium sulfate, ammonium chloride
   enzyme: uroporphyrinogen-III synthase [Escherichia coli], encoded by hemD (b3804); located in cytosol
   enzyme: uroporphyrinogen III synthase [Arabidopsis thaliana], encoded by AT2G26540 (At2g26540); located in chloroplast
   enzyme: uroporphyrinogen III synthase, gene not recorded
   enzyme: uroporphyrinogen-III synthase [Homo sapiens], encoded by UROS (P10746)

Genes (14): gltX, hemA, HEMA1, HEMA2, GSA1, hemL, ALAD, hemB, hemC, HEMC, HMBS, hemD, AT2G26540, UROS
